(Glc)1 (GlcNAc)3 (LFuc)1 (Man)3
KEGG glycan G05496

Properties:
- Mass: 1422.3
- Composition: (Glc)1 (GlcNAc)3 (LFuc)1 (Man)3

Cross-references:
- CCSD
- GlyTouCan: G84996EP
- JCGGDB: JCGG-STR011711
